Dpagt1, dolichyl-phosphate (UDP-N-acetylglucosamine) acetylglucosaminephosphotransferase 1 (GlcNAc-1-P transferase) (Mus musculus)
============================================================

Lipid-related gene in the LIPID MAPS Proteome Database (LMP002362). Gene ID 13478. UniProt P42867.

Synonyms: AU021132; Dpagt2; GPT; Gnpta
Alternate names: UDP-N-acetylglucosamine--dolichyl-phosphate N-acetylglucosaminephosphotransferase; G1PT; glcNAc-1-P transferase; N-acetylglucosamine-1-phosphate transferase; dolichyl-phosphate alpha-N-acetylglucosaminephosphotransferase 2; UDP-N-acetylglucosamine lysosomal enzyme N-acetylglucosamine phosphotransferase
Map Location: 9 A5.2 9 24.84 cM
EC Number: 2.7.8.15
Catalytic Activity: UDP-N-acetyl-D-glucosamine + dolichyl phosphate = UMP + N-acetyl-D-glucosaminyl-diphosphodolichol.
Disruption Phenotype: Mice die 4 to 5 days post-fertilization, just after implantation, suggesting that protein function and N- glycosylation are essential in early embryogenesis. {ECO:0000269 PubMed:10536042}.
Enzyme Regulation: Enzyme activity is stimulated by phosphatidylglycerol and mannosylphosphoryldolichol and inhibited by tunicamycin.
Function: Catalyzes the initial step in the synthesis of dolichol- P-P-oligosaccharides.
Pathway: Protein modification; protein glycosylation.
Similarity: Belongs to the glycosyltransferase 4 family. {ECO:0000305}.
Subcellular Location: Endoplasmic reticulum membrane; Multi-pass membrane protein.
KEGG pathways: Metabolic pathways; N-Glycan biosynthesis
GO function: phospho-N-acetylmuramoyl-pentapeptide-transferase activity (IEA); transferase activity, transferring glycosyl groups (IEA); UDP-N-acetylglucosamine-dolichyl-phosphate N-acetylglucosaminephosphotransferase activity (IDA); UDP-N-acetylglucosamine-lysosomal-enzyme N-acetylglucosaminephosphotransferase activity (ISS)
GO process: dolichol biosynthetic process (IEA); dolichol-linked oligosaccharide biosynthetic process (TAS); protein N-linked glycosylation (IEA); UDP-N-acetylglucosamine metabolic process (IEA)
GO component: endoplasmic reticulum membrane (TAS); integral component of membrane (IEA)
Domains: Glycosyl transferase, family 4